A mathematical model

Component R_des
  values: R_des = 0.1 micromolar
  d(R_des)/dtime = K_plus * C_cyto^n_i * 1 * (1 - R_des) / (1 + (C_cyto / K_act)^n_a) * 1 - K_minus * R_des
Component C_cyto
  values: C_cyto = 0.1 micromolar
  d(C_cyto)/dtime = K_1 * 1 * (b * 1 + I_ra * 1) * (Ca_tot - C_cyto * (alpha + 1)) * 1 - V_MP * C_cyto^n_p / (K_p^n_p + C_cyto^n_p) * 1
Component I_ra
  I_ra = I_rable * 1 / (1 + (K_act / C_cyto)^n_a)
Component I_rable
  I_rable = (1 - R_des) * IP3 / (K_IP + IP3)
Component IP3
  values: IP3 = 0.1 micromolar
  d(IP3)/dtime = (V_PLC - V_3K - V_5P) / 1
Component V_PLC
  V_PLC = gamma * V_plc * 1
Component V_3K
  V_3K = V_k * IP3 / (K_k + IP3) * C_cyto^n_d / (K_d^n_d + C_cyto^n_d) * 1
Component V_5P
  V_5P = V_p1 * 1 * IP3 / (K_p1 * (1 + IP4 / K_p2) + IP3)
Component IP4
  values: IP4 = 0.1 micromolar
  d(IP4)/dtime = (V_3K - V_15P) * 1 - k * IP4
Component V_15P
  V_15P = V_p2 * 1 * IP4 / (K_p2 * (1 + IP3 / K_p1) + IP4)
Component model_parameters
  values: V_plc = 1.3 micromolar per second, V_k = 0.5 micromolar per second, K_k = 1 micromolar, K_d = 0.3 micromolar, n_d = 2, V_p1 = 5 micromolar per second, K_p1 = 10 micromolar, V_p2 = 0.2 micromolar per second, K_p2 = 2 micromolar, k = 0.01 per second, gamma = 0.2, alpha = 0.1, Ca_tot = 80 micromolar, V_MP = 4 micromolar per second, K_p = 0.35 micromolar, n_p = 2, K_act = 0.56 micromolar, K_inh = 0.15 micromolar, n_a = 3, n_i = 4, K_minus = 0.5 per second, b = 0.0007 per second, K_1 = 2.57 per second, K_IP = 1 micromolar
  K_plus = K_minus / K_inh^n_i

This is dupont_erneux_1997 (CellML model, repository Nurulizza/HLAG_to_cytokine).

Publication: PMID 9448939